One subsystem of Richards2016 - Genome-scale metabolic reconstruction of Methanococcus maripaludis (iMR539) (BioModels BIOMD0000001099), a genome-scale metabolic model of Methanococcus maripaludis: 6 reactions and 4 genes.

reaction | equation | compartment | EC | gene rule | PMID
Seryl-tRNA synthetase (selenocysteine) | ATP + L-Serine + tRNA(SeCys) ⇌ PPi + AMP + L-Seryl-tRNA(Sec) | cytosol | 6.1.1.11 | MMP0879 | -
L-seryl-tRNA(Sec) kinase | ATP + L-Seryl-tRNA(Sec) ⇌ ADP + O-Phosphoseryl-tRNA(Sec) | cytosol | 2.7.1.- | MMP1490 | -
O-phosphoseryl-tRNA(Sec) selenium transferase | 3 H+ + Selenophosphate + O-Phosphoseryl-tRNA(Sec) ⇌ PPi + L-Selenocysteinyl-tRNA(Sec) | cytosol | 2.9.1.- | MMP0595 | -
rxn11950 | L-Selenocysteinyl-tRNA(Sec) ⇌ Selenoprotein | cytosol | - | - | -
Hydrogen selenide:NADP+ oxidoreductase | 3 H2O + 3 NADP + Selenide ⇌ 3 H+ + 3 NADPH + Selenite | cytosol | 1.8.1.- | MMP0959 | -
Selenite:NADP+ oxidoreductase | H2O + NADP + Selenite ⇌ NADPH + Selenate | cytosol | 1.97.1.9 | - | -

Genes: MMP0879, MMP1490, MMP0595, MMP0959

Subsystem: Selenocysteine metabolism